Reaction: NADH + H+ + 3-Methylbutan-2-one <-> NAD+ + 3-Methylbutan-2-ol (SABIO-RK)
MetaNetX Reaction: MNXR133713

Sulfolobus solfataricus: alcohol dehydrogenase (EC 1.1.1.1), adh (P39462). Source: A novel archaebacterial NAD+-dependent alcohol dehydrogenase. Purification and properties (PMID 3115775).
  NADH + 3-Methylbutan-2-one => NAD+ + 3-Methylbutan-2-ol; pH 8, 65 °C; kcat 1.217 s^-1, Km(3-Methylbutan-2-one) 0.0075 M, concentration(unknown compound) 0.0005 to 0.001 mg/ml, concentration(NADH) 0.0001 M, kcat/Km(3-Methylbutan-2-one) 166.7 M^-1 s^-1